Organism: Bos taurus (Bovine)

Member: Methanethiol oxidase, gene SELENBP1, UniProt Q2KJ32, EC 1.8.3.4
  methanethiol + O2 + H2O = hydrogen sulfide + formaldehyde + H2O2 + H(+) [RHEA:11812]
  Location: Nucleus. Cytoplasm, cytosol. Membrane; Peripheral membrane protein
  Evidence for the pathway: by similarity

Pathway: Organosulfur degradation in Bos taurus (Bovine).
